Curated chemical-gene interactions, Comparative Toxicogenomics Database
Organism: organism not stated

The compound results in decreased susceptibility to protein:
- BMP2 (PMID 19122273)
- FGF2 (PMID 10678274)
- INS (PMID 10813377)
- TNF (PMID 11401521)

The compound results in decreased expression of:
- GLO1 (PMID 11719831)
- LEP (PMID 8772734)

The compound results in decreased activity of protein:
- TGFB1 (PMID 19120328)
- TNF (PMID 12732648)

The compound affects the activity of protein modified form:
- APP (PMID 15993441)

The compound results in decreased expression of mRNA:
- EDN1 (PMID 9920814)

The compound results in decreased secretion of protein:
- EDN1 (PMID 9920814)

The compound results in increased expression of:
- EGR1 (PMID 14662774)

The compound affects the susceptibility to protein:
- INS (PMID 10814527)

The compound results in increased susceptibility to protein:
- INS (PMID 10813377)

The compound binds to protein:
- PPARG (PMID 10753628)

The compound results in increased activity of protein:
- PPARG (PMID 10678274)

Interactions in context:
- the compound inhibits the reaction [TNF protein results in decreased expression of AATK mRNA] (PMID 12732648)
- [the compound co-treated with TNF protein] results in increased expression of ABCA1 mRNA (PMID 12732648)
- [the compound co-treated with TNF protein] results in decreased expression of ABCD2 mRNA (PMID 12732648)
- [the compound co-treated with TNF] results in increased expression of ACOX1 mRNA (PMID 12732648)
- the compound inhibits the reaction [TNF protein results in decreased expression of ACSL1 mRNA] (PMID 12732648)
- [the compound co-treated with TNF protein] results in decreased expression of ADIPOQ mRNA (PMID 12732648)
- the compound inhibits the reaction [TNF protein results in decreased expression of ADIPOQ mRNA] (PMID 12732648)
- [the compound co-treated with TNF protein] results in decreased expression of ADRB3 mRNA (PMID 12732648)
- the compound inhibits the reaction [TNF protein results in decreased expression of AGT mRNA] (PMID 12732648)
- [the compound co-treated with TNF protein] results in decreased expression of ALAD mRNA (PMID 12732648)
- the compound inhibits the reaction [BMP2 protein results in increased expression of ALPL mRNA] (PMID 19122273)
- [the compound co-treated with TNF protein] results in decreased expression of AOC3 mRNA (PMID 12732648)
- [the compound co-treated with TNF protein] results in decreased expression of AP3S1 mRNA (PMID 12732648)
- [the compound co-treated with TNF protein] results in decreased expression of APOC4 mRNA (PMID 12732648)
- [TNF protein co-treated with the compound] results in decreased expression of AQP7 mRNA (PMID 12732648)
- [the compound co-treated with TNF protein] results in decreased expression of ARAF mRNA (PMID 12732648)
- BMP2 protein promotes the reaction [the compound results in increased expression of LPL mRNA] (PMID 19122273)
- [the compound co-treated with BMP2 protein] results in increased expression of CFD mRNA (PMID 19122273)
- the compound inhibits the reaction [BMP2 protein results in increased expression of COL1A2 mRNA] (PMID 19122273)
- the compound inhibits the reaction [BMP2 protein results in increased expression of RUNX2 mRNA] (PMID 19122273)
- the compound inhibits the reaction [BMP2 protein results in increased expression of VDR mRNA] (PMID 19122273)
- the compound promotes the reaction [BMP2 protein affects the expression of PPARG mRNA] (PMID 19122273)
- the compound promotes the reaction [BMP2 protein results in decreased expression of PTH1R mRNA] (PMID 19122273)
- the compound promotes the reaction [BMP2 protein results in decreased expression of SPP1 mRNA] (PMID 19122273)
- [the compound co-treated with TNF protein] results in decreased expression of CBX4 mRNA (PMID 12732648)
- the compound inhibits the reaction [TNF protein results in increased expression of CCL2 mRNA] (PMID 10802155, 12732648)
- the compound inhibits the reaction [TNF protein results in increased secretion of CCL2 mRNA] (PMID 10690939)
- the compound inhibits the reaction [TNF protein results in increased secretion of CCL2 protein] (PMID 10690939, 10802155)
- the compound inhibits the reaction [TNF protein results in increased expression of CCL7 mRNA] (PMID 12732648)
- [the compound co-treated with TNF protein] results in decreased expression of CDKN2C mRNA (PMID 12732648)
- the compound inhibits the reaction [TNF protein results in decreased expression of CDKN2C mRNA] (PMID 12732648)
- the compound inhibits the reaction [TNF protein results in decreased expression of CEBPA mRNA] (PMID 12732648)
- [the compound co-treated with TNF protein] results in decreased expression of CFD mRNA (PMID 12732648)
- the compound inhibits the reaction [TNF protein results in decreased expression of CFD mRNA] (PMID 12732648)
- the compound inhibits the reaction [[CGB3 protein co-treated with LHB protein] results in increased abundance of Testosterone] (PMID 16230788)
- [the compound co-treated with TNF protein] results in decreased expression of CIB2 mRNA (PMID 12732648)
- [the compound co-treated with TNF protein] results in increased expression of CIDEC mRNA (PMID 12732648)
- [the compound co-treated with TNF protein] results in increased expression of COL15A1 mRNA (PMID 12732648)
- [the compound co-treated with TNF protein] results in increased expression of CP mRNA (PMID 12732648)
- the compound inhibits the reaction [TNF protein results in increased expression of CP mRNA] (PMID 12732648)
- [the compound results in decreased activity of CYP19A1 protein] inhibits the reaction [[CYP19A1 protein results in increased metabolism of Androgens] which results in increased chemical synthesis of Estrogens] (PMID 10814527)
- CYP3A4 protein results in increased metabolism of the compound (PMID 11281188)
- [GCSH mRNA co-treated with CYP3A4 protein] affects the susceptibility to the compound (PMID 19958826)
- the compound inhibits the reaction [TNF protein results in decreased expression of DGAT1 mRNA] (PMID 12732648)
- [the compound co-treated with TNF protein] results in decreased expression of DHRS3 mRNA (PMID 12732648)
- the compound inhibits the reaction [INS results in increased secretion of EDN1 protein] (PMID 9920814)
- the compound inhibits the reaction [FGF2 protein results in increased activity of ELK1 protein] (PMID 8878442)
- the compound inhibits the reaction [INS protein results in increased activity of ELK1 protein] (PMID 10813377)
- [the compound binds to PPARG protein] which affects the localization of EP300 protein (PMID 10871190)
- [the compound co-treated with TNF protein] results in increased expression of F11R mRNA (PMID 12732648)
- the compound promotes the reaction [PPARG protein binds to FABP4 enhancer] (PMID 28437481)
- [the compound co-treated with TNF protein] results in decreased expression of FASN mRNA (PMID 12732648)
- the compound inhibits the reaction [INS protein results in increased expression of FASN protein] (PMID 11919653)
- the compound promotes the reaction [INS protein results in increased expression of FASN mRNA] (PMID 11919653)
- the compound promotes the reaction [INS protein results in increased expression of FASN protein] (PMID 11919653)
- the compound inhibits the reaction [FGF2 protein results in increased expression of FOS mRNA] (PMID 8878442)
- PPARG protein affects the reaction [the compound inhibits the reaction [[PDGFB protein binds to PDGFB protein] which results in increased expression of FOS mRNA]] (PMID 10678274)
- PPARG protein affects the reaction [the compound inhibits the reaction [TNF protein results in increased expression of FOS mRNA]] (PMID 11401521)
- PPARG protein affects the reaction [the compound inhibits the reaction [TNF protein results in increased expression of FOS protein]] (PMID 11401521)
- the compound inhibits the reaction [[PDGFB protein binds to PDGFB protein] which results in increased expression of FOS mRNA] (PMID 10678274)
- the compound inhibits the reaction [TNF protein results in increased expression of FOS mRNA] (PMID 11401521)
- the compound inhibits the reaction [TNF protein results in increased expression of FOS protein] (PMID 11401521)
- [the compound co-treated with TNF protein] results in decreased expression of FXYD1 mRNA (PMID 12732648)
- the compound inhibits the reaction [TNF protein results in decreased expression of G0S2 mRNA] (PMID 12732648)
- MAP2K3 protein affects the reaction [the compound results in increased expression of GADD45A mRNA] (PMID 15064713)
- MAP2K6 protein affects the reaction [the compound results in increased expression of GADD45A mRNA] (PMID 15064713)
- MAPK11 protein affects the reaction [the compound results in increased expression of GADD45A mRNA] (PMID 15064713)
- MAPK14 protein affects the reaction [the compound results in increased expression of GADD45A mRNA] (PMID 15064713)
- [the compound co-treated with TNF protein] results in increased expression of GBP2 mRNA (PMID 12732648)
- the compound inhibits the reaction [TNF protein results in decreased expression of GPAM mRNA] (PMID 12732648)
- [the compound co-treated with TNF protein] results in increased expression of H2-D1 mRNA (PMID 12732648)
- [the compound co-treated with TNF protein] results in increased expression of H2-K1 mRNA (PMID 12732648)
- [the compound co-treated with TNF protein] results in increased expression of H2-K2 mRNA (PMID 12732648)
- [the compound co-treated with TNF protein] results in increased expression of H2-T23 mRNA (PMID 12732648)
- [the compound co-treated with TNF protein] results in decreased expression of HIPK2 mRNA (PMID 12732648)
- [the compound co-treated with TNF protein] results in increased expression of HIPK3 mRNA (PMID 12732648)
- [the compound co-treated with TNF protein] results in decreased expression of HK2 mRNA (PMID 12732648)
- [the compound co-treated with TNF protein] results in increased expression of HP mRNA (PMID 12732648)
- [the compound co-treated with TNF protein] results in decreased expression of HSD17B4 mRNA (PMID 12732648)
- the compound inhibits the reaction [TNF protein results in increased expression of ICAM1 mRNA] (PMID 11401521)
- the compound inhibits the reaction [TNF protein results in increased expression of ICAM1 protein] (PMID 11401521)
- [the compound co-treated with TNF protein] results in decreased expression of IDH1 mRNA (PMID 12732648)
- [the compound co-treated with TNF protein] results in decreased expression of IDH3G mRNA (PMID 12732648)
- the compound promotes the reaction [[IL1A protein co-treated with IFNG protein] results in increased chemical synthesis of Nitric Oxide] (PMID 10205228)
- the compound promotes the reaction [[Lipopolysaccharides co-treated with IFNG protein] results in increased chemical synthesis of Nitric Oxide] (PMID 10205228)
- the compound promotes the reaction [[TNF protein co-treated with IFNG protein] results in increased chemical synthesis of Nitric Oxide] (PMID 10205228)
- [the compound co-treated with TNF protein] results in increased expression of IFNGR1 mRNA (PMID 12732648)
- the compound promotes the reaction [IL1A protein results in increased chemical synthesis of Nitric Oxide] (PMID 10205228)
- the compound promotes the reaction [IL1A protein results in increased expression of NOS2 mRNA] (PMID 10205228)
- benzyloxycarbonylleucyl-leucyl-leucine aldehyde inhibits the reaction [the compound promotes the reaction [IL1B protein results in increased expression of NOS2 mRNA]] (PMID 18827362)
- benzyloxycarbonylleucyl-leucyl-leucine aldehyde inhibits the reaction [the compound promotes the reaction [IL1B protein results in increased expression of NOS2 protein]] (PMID 18827362)
- benzyloxycarbonylleucyl-leucyl-leucine aldehyde inhibits the reaction [the compound promotes the reaction [IL1B protein results in increased expression of PTGS2 protein]] (PMID 18827362)
- NFKBIA protein affects the reaction [the compound promotes the reaction [IL1B protein results in increased expression of NOS2]] (PMID 18827362)
- NFKBIA protein affects the reaction [the compound promotes the reaction [IL1B protein results in increased expression of PTGS2 protein]] (PMID 18827362)
- the compound promotes the reaction [IL1B protein results in increased expression of NOS2 mRNA] (PMID 18827362)
- the compound promotes the reaction [IL1B protein results in increased expression of NOS2 protein] (PMID 18827362)
- the compound promotes the reaction [IL1B protein results in increased expression of PTGS2 protein] (PMID 18827362)
- the compound promotes the reaction [IL1B protein results in increased phosphorylation of NFKBIA protein] (PMID 18827362)
- [INS protein co-treated with the compound] results in increased secretion of LEP protein (PMID 11092516)
- [INS protein co-treated with the compound] results in increased uptake of Glucose (PMID 9589670)
- the compound inhibits the reaction [INS protein results in increased expression of LEP] (PMID 8772734)
- the compound promotes the reaction [INS protein promotes the reaction [INSR protein results in increased phosphorylation of INSR protein]] (PMID 10813377)
- the compound promotes the reaction [INS protein results in increased activity of LDLR protein] (PMID 9703316)
- the compound promotes the reaction [INS protein results in increased chemical synthesis of Glycogen] (PMID 11162573)
- the compound promotes the reaction [INS protein results in increased phosphorylation of and results in increased activity of MAPK1 protein] (PMID 10813377)
- the compound promotes the reaction [INS protein results in increased phosphorylation of and results in increased activity of MAPK3 protein] (PMID 10813377)
- the compound promotes the reaction [INS protein results in increased uptake of Deoxyglucose] (PMID 11334413)
- the compound promotes the reaction [INS protein results in increased uptake of Glucose] (PMID 11162573)
- [the compound co-treated with TNF protein] results in decreased expression of IRX3 mRNA (PMID 12732648)
- the compound inhibits the reaction [TNF protein results in increased expression of JUN mRNA] (PMID 11401521)
- the compound promotes the reaction [TNF protein results in increased expression of JUN protein] (PMID 11401521)
- [the compound binds to and results in increased activity of PPARG protein] which results in decreased secretion of LEP protein (PMID 16037295)
- [the compound co-treated with TNF protein] results in increased expression of LIPE mRNA (PMID 12732648)
- [the compound co-treated with TNF protein] results in decreased expression of LPL mRNA (PMID 12732648)
- [the compound co-treated with TNF protein] results in increased expression of LTC4S mRNA (PMID 12732648)
- [the compound co-treated with TNF protein] results in decreased expression of MMUT mRNA (PMID 12732648)
- Ascorbic Acid inhibits the reaction [MPO results in increased chemical synthesis of the compound analog] (PMID 15039298)
- Cysteine inhibits the reaction [MPO results in increased chemical synthesis of the compound analog] (PMID 15039298)
- MPO results in increased chemical synthesis of the compound analog (PMID 15039298)
- [the compound co-treated with TNF protein] results in decreased expression of NRIP1 mRNA (PMID 12732648)
- [the compound co-treated with TNF protein] results in decreased expression of ORM1 mRNA (PMID 12732648)
- the compound inhibits the reaction [TNF protein results in decreased expression of PCK1 mRNA] (PMID 12732648)
- [the compound co-treated with TNF protein] results in decreased expression of PCX mRNA (PMID 12732648)
- the compound inhibits the reaction [TNF protein results in decreased expression of PCX mRNA] (PMID 12732648)
- the compound results in decreased susceptibility to [PDGFB protein binds to PDGFB protein] (PMID 10678274, 8878442)
- [the compound co-treated with TNF protein] results in decreased expression of PEMT mRNA (PMID 12732648)
- [the compound co-treated with TNF protein] results in decreased expression of PFKFB1 mRNA (PMID 12732648)
- [the compound co-treated with TNF protein] results in decreased expression of PLA2G6 mRNA (PMID 12732648)
- the compound inhibits the reaction [TNF protein results in increased expression of PLIN4 mRNA] (PMID 12732648)
- the compound binds to and results in increased activity of PPARA protein (PMID 11918743)
- PPARG protein affects the reaction [the compound results in decreased activity of TGFB1 protein] (PMID 19120328)
- PPARG protein affects the reaction [the compound results in decreased susceptibility to TNF protein] (PMID 11401521)
- the compound binds to and affects the activity of PPARG protein (PMID 11401521)
- the compound binds to and results in increased activity of PPARG mRNA (PMID 11318962)
- the compound binds to and results in increased activity of PPARG protein (PMID 10385688, 11172467, 11341955)
- [the compound binds to PPARG protein] which binds to RXRA protein (PMID 15715931)
- [the compound co-treated with TNF protein] results in decreased expression of PPARG mRNA (PMID 12732648)
- the compound promotes the reaction [PPARG protein results in decreased activity of RELA protein] (PMID 12732648)
- the compound results in increased activity of [RXRA protein binds to PPARG protein] (PMID 11752099)
- [the compound co-treated with TNF protein] results in decreased expression of PXMP2 mRNA (PMID 12732648)
- [the compound co-treated with TNF protein] results in decreased expression of RASD1 mRNA (PMID 12732648)
- [the compound co-treated with TNF protein] results in decreased expression of RETN mRNA (PMID 12732648)
- the compound inhibits the reaction [TNF protein results in decreased expression of RETN mRNA] (PMID 12732648)
- [the compound co-treated with TNF protein] results in decreased expression of RGS2 mRNA (PMID 12732648)
- [the compound co-treated with TNF protein] results in decreased expression of RNF11 mRNA (PMID 12732648)
- RPS6KB1 protein results in decreased susceptibility to the compound (PMID 16825603)
- [the compound co-treated with TNF protein] results in decreased expression of SCD1 mRNA (PMID 12732648)
- [the compound co-treated with TNF protein] results in decreased expression of SELENBP1 mRNA (PMID 12732648)
- [the compound co-treated with TNF protein] results in increased expression of SERPINA3N mRNA (PMID 12732648)
- [the compound co-treated with TNF protein] results in decreased expression of SLC2A4 mRNA (PMID 12732648)
- the compound inhibits the reaction [TGFB1 protein results in increased expression of SMAD2 protein] (PMID 19120328)
- the compound inhibits the reaction [TGFB1 protein results in increased expression of SMAD3 protein] (PMID 19120328)
- [the compound co-treated with TNF protein] results in increased expression of SOD2 mRNA (PMID 12732648)
- the compound inhibits the reaction [TNF protein results in decreased expression of SORBS1 mRNA] (PMID 12732648)
- [the compound co-treated with TNF protein] results in increased expression of STAT1 mRNA (PMID 12732648)
- the compound inhibits the reaction [TNF protein results in decreased expression of TALDO1 mRNA] (PMID 12732648)
- [the compound co-treated with TNF protein] results in increased expression of TAP2 mRNA (PMID 12732648)
- the compound inhibits the reaction [TNF protein results in decreased expression of THRSP mRNA] (PMID 12732648)
- [the compound co-treated with TNF protein] results in decreased expression of TPP2 mRNA (PMID 12732648)
- [the compound co-treated with TNF protein] results in decreased expression of TST mRNA (PMID 12732648)
- the compound inhibits the reaction [TNF protein results in decreased expression of TOB1 mRNA] (PMID 12732648)
- the compound inhibits the reaction [TNF protein results in increased expression of VCAM1 mRNA] (PMID 12732648)

Effects on cell and tissue processes:
- the compound results in increased apoptotic process, in Osteoblasts (PMID 16616945)
- the compound results in decreased regulation of blood pressure, in Cardiovascular System (PMID 9284429)

Compound: Troglitazone (MeSH D000077288)
